PLG mutation
KEGG variant 5340v1, Homo sapiens
Type: Loss of function
Gene: PLG  plasminogen

## Variations
mutations; OmimVar: 173350

## Networks
Coagulation cascade (nt06514)

## Diseases
Hereditary angioedema (H01006)
Plasminogen deficiency (H01206)

## References
Levi M et al. Hereditary angioedema: Linking complement regulation to the coagulation system. Res Pract Thromb Haemost 3:38-43 (2019) doi:10.1002/rth2.12175
Mehta R and Shapiro AD. Plasminogen deficiency. Haemophilia 14:1261-8 (2008) doi:10.1111/j.1365-2516.2008.01825.x
